trehalose biosynthesis I

Organism: Escherichia coli K-12 MG1655
Source: EcoCyc 27.1

Reactions in order:
1. UDP-α-D-glucose + D-glucopyranose 6-phosphate => H+ + UDP + α,α-trehalose 6-phosphate (EC 2.4.1.15; TREHALOSE6PSYN-RXN)
   enzyme: trehalose-6-phosphate synthase, encoded by otsA (b1896); activated by K+; evidence: experimental, PMID 3131312, 11807274
2. α,α-trehalose 6-phosphate + H2O => α,α-trehalose + phosphate (EC 3.1.3.12; TREHALOSEPHOSPHA-RXN)
   enzyme: trehalose-6-phosphate phosphatase, encoded by otsB (b1897); cofactors: Mg2+; Km α,α-trehalose 6-phosphate 610 µM; evidence: experimental, PMID 16990279

Genes (3): otsA, otsB, phoA

Identifier: TRESYN-PWY
Synonyms: trehalose biosynthesis
Pathway class: Trehalose Biosynthesis
Linked pathways: α,α-trehalose -> trehalose degradation II (cytosolic)
Evidence: experimental
References: PMID 8837441, 12105274

Summary:
General Background

The name trehalose was introduced in 1858 to describe a main constituent of shells that are secreted by various insects on tree leaves in the middle east. These shells were often dried and used as a sweetening agent, and are believed to be related to the biblical Manna, the food supplied to the Israelites in their journey through the wilderness of Arabia. One variety of these shells, produced by the beetles Larinus maculatus and Larinus nidificans, was called "trehala manna", and the sugar extracted from it was named trehalique glucose, or trehalose [PMID 12065209]. In fact, trehalose is a disaccharide that is ubiquitous in the biosphere. It consists of two subunits of glucose bound by an α:1-1 linkage (α-D-glucopyranosyl α-D-glucopyranoside) and is thus nonreducing. Trehalose has been isolated and characterized from many prokaryotic and eukaryotic organisms, including bacteria, yeast, plants, insects and mammals [PMID 11081789] (and original references described therein). 

In addition to being nonreducing, trehalose possesses several unique properties, including high hydrophilicity, chemical stability, nonhygroscopic glass formation and no internal hydrogen bond formation. The combination of these features explains the principal role of trehalose as a stress metabolite.

About This Pathway

Under conditions of elevated osmotic strength, E. coli can regulate the osmotic strength of the cytoplasm by accumulating K+ ions and some organic molecules, commonly called osmoprotectants or compatible solutes. The preferred osmoprotectant of E. coli is glycine betaine. However, its synthesis relies on an external supply of proline, betaines, or choline. When these compounds are not available, a cell can achieve a moderate level of osmotic tolerance by accumulation of glutamate and trehalose [PMID 1825082].

E. coli synthesizes and accumulates trehalose when exposed to osmotic stress [PMID 2883950] and low temperatures [PMID 12105274]. It is synthesized from UDP-glucose and glucose-6-phosphate via trehalose-6-phosphate, by the action of two enzymes, trehalose-6-phosphate synthase and trehalose-6-phosphate phosphatase. Expression of both genes encoding the two enzymes, otsA and otsB, is osmotically regulated. Transcription from these genes increases during osmotic stress [PMID 3131312] and cold shock [PMID 12105274] and when the cells enter stationary phase, and requires the stress sigma factor RpoS [PMID 1744047]. Synthesis of trehalose is also stimulated directly by K+ ion-dependent activation of trehalose-6-phosphate synthase enzyme [PMID 3131312].

Under osmotic stress, E. coli overproduces trehalose, some of which is excreted to the periplasmic space. Once there, it is degraded by the periplasmic trehalase (see trehalose degradation II (cytosolic)). This process was named "a futile cycle for controlling the cytoplasmic level of trehalose" [PMID 1825082].

Reviews: [PMID 8391102, 12626396, 23302511]
